A simplified proposed summary of intracellular signaling mechanisms mediating the intake inhibitory and weight loss effects of leptin-liraglutide combination treatment
Liraglutide, leptin, and their combined effects on feeding: additive intake reduction through common intracellular signaling mechanisms. Scott E. Kanoski, et al. Diabetes Obes Metab. ;17(3):285-293. PMC4320650, Figure 6

A simplified proposed summary of intracellular signaling mechanisms mediating the intake inhibitory and weight loss effects of leptin-liraglutide combination treatment. Leptin binds to the long form of leptin receptor (LepRb), which activates Janus kinase 2 protein (JAK2) and results in the phosphorylation of various tyrosine residues and the signal transducer and activator of transcription-3 (pSTAT3). pSTAT3 translocates to the nucleus to mediate the transcription of genes related to food intake and body weight control. GLP-1 on the other hand, binds to GLP-1 receptor and inhibits PTP1B via a direct or indirect pathway (broken lines). PTP1B normally dephosphorylates JAK2 and deactivates it. Inhibition of PTP1B therefore disinhibits pJAK2. The disinhibition of pJAK2 by GLP-1R activation, together with the activation of LepRb signaling, results in a combinatorial increase in pSTAT3, which is proposed to mediate the enhanced intake suppression and body weight loss effects of liraglutide and leptin co-administration.

Candidate Homo sapiens genes, from OCR of the figure and alias matching: JAK2, PTPN1, STAT3
